Alpha-ribazole biosynthesis in Mycobacterium tuberculosis (strain CDC 1551 / Oshkosh)

Class: Nucleoside biosynthesis

Sub-pathway: alpha-ribazole from 5,6-dimethylbenzimidazole
Step 1 of 2: Nicotinate-nucleotide--dimethylbenzimidazole phosphoribosyltransferase, gene cobT (MT2263), UniProt P9WP84, EC 2.4.2.21
  5,6-dimethylbenzimidazole + nicotinate beta-D-ribonucleotide = alpha-ribazole 5'-phosphate + nicotinate + H(+) [RHEA:11196]
